EC 1.5.1.57: 18-hydroxynorfluorocurarine reductase

Reaction catalysed:
- 17,18-epoxy-17-hydroxycur-19-ene + NADP(+) = 18-hydroxynorfluorocurarine + NADPH + H(+)
Other names: Wieland-Gumlich aldehyde synthase
Comments:
- The enzyme, isolated from the tree Strychnos nux-vomica, participates in the biosynthesis of strychnine.
- It belongs to the family of medium-chain dehydrogenase/reductases (MDRs).
- The enzyme forms an aldehyde group at C(16), which results in spontaneous cyclization.
- In vitro the enzyme can also act on norfluorocurarine, but more slowly.
Class: Oxidoreductases (EC 1.-.-.-) > Acting on the CH-NH group of donors (EC 1.5.-.-) > With NAD(+) or NADP(+) as acceptor (EC 1.5.1.-)
Rhea reactions: (19E)-cur-19-en-17-al + NADP(+) = norfluorocurarine + NADPH + H(+) (RHEA:80903); 17,18-epoxy-17-hydroxycur-19-ene + NADP(+) = 18-hydroxynorfluorocurarine + NADPH + H(+) (RHEA:80911)
Cofactors recorded on its proteins: Zn(2+) (2)
Pathways recorded on its proteins:
- Alkaloid biosynthesis (2)

Swiss-Prot proteins (2 in 2 organisms):
- Strychnos nux-vomica (Poison nut) (Strychnine tree): WS (P0DO83)
- Strychnos sp: WS (P0DXF9)
